Curated chemical-gene interactions, Comparative Toxicogenomics Database
Organism: organism not stated

The compound results in increased phosphorylation of protein:
- ATF2, JUN (PMID 10661865)

The compound results in decreased activity of protein:
- NFKB1, RELA (PMID 10661865)

The compound results in decreased degradation of protein:
- NFKBIA, NFKBIB (PMID 10661865)

The compound results in decreased expression of:
- RELA (PMID 24436987)

Interactions in context:
- pyrazolanthrone inhibits the reaction [[the compound binds to Copper] which results in increased degradation of APP protein modified form] (PMID 17680773)
- [the compound co-treated with Copper] results in increased degradation of APP protein modified form (PMID 17680773)
- the compound inhibits the reaction [[APP protein modified form co-treated with IL1B protein] results in increased expression of MIR146A mRNA] (PMID 22138609)
- the compound inhibits the reaction [[APP protein modified form co-treated with IL1B protein] results in increased expression of [NFKB1 protein binds to NFKB1 protein]] (PMID 22138609)
- the compound inhibits the reaction [[APP protein modified form co-treated with IL1B protein] results in increased expression of [RELA protein binds to NFKB1 protein]] (PMID 22138609)
- Acetylcysteine inhibits the reaction [the compound results in increased phosphorylation of ATF2 protein] (PMID 10661865)
- BCL2 protein results in decreased susceptibility to the compound (PMID 10658192)
- [cupric chloride binds to the compound] which results in decreased expression of CASP12 protein (PMID 20920558)
- [cupric chloride binds to the compound] which results in increased expression of DDIT3 mRNA (PMID 20920558)
- Acetylcysteine inhibits the reaction [the compound results in increased phosphorylation of JUN protein] (PMID 10661865)
- the compound inhibits the reaction [Oxygen deficiency results in increased expression of LGALS3 mRNA] (PMID 32003113)
- the compound inhibits the reaction [Oxygen deficiency results in increased expression of LGALS3 protein] (PMID 32003113)
- N-(2(R)-2-(hydroxamidocarbonylmethyl)-4-methylpentanoyl)-L-tryptophan methylamide inhibits the reaction [[the compound binds to Copper] which results in increased degradation of MMP2 protein modified form] (PMID 17680773)
- [the compound binds to Copper] which results in increased activity of MMP2 protein (PMID 17680773)
- Acetylcysteine inhibits the reaction [the compound results in decreased activity of NFKB1 protein] (PMID 10661865)
- the compound results in decreased activity of [NFKB1 protein binds to RELA protein] (PMID 14527959)
- Acetylcysteine inhibits the reaction [the compound results in decreased degradation of NFKBIA protein] (PMID 10661865)
- Acetylcysteine inhibits the reaction [the compound results in decreased degradation of NFKBIB protein] (PMID 10661865)
- the compound inhibits the reaction [Arginine Vasopressin results in increased expression of NOS2 mRNA] (PMID 12937821)
- the compound inhibits the reaction [ferric nitrilotriacetate results in increased expression of NOS2 mRNA] (PMID 11340304)
- the compound inhibits the reaction [ferric nitrilotriacetate results in increased expression of NOS2 protein] (PMID 11340304)
- the compound inhibits the reaction [Glucose results in increased expression of PTGS2 protein] (PMID 15213311)
- Acetylcysteine inhibits the reaction [the compound results in decreased activity of RELA protein] (PMID 10661865)

Effects on cell and tissue processes:
- the compound affects negative regulation of I-kappaB kinase/NF-kappaB signaling (PMID 24239652)
- the compound affects negative regulation of NF-kappaB transcription factor activity (PMID 15453632, 23735732, 24436987)
- the compound affects negative regulation of NIK/NF-kappaB signaling (PMID 24365262)
- the compound affects negative regulation of nitric oxide biosynthetic process (PMID 15453632)
- the compound affects response to heat (PMID 15453632)

Compound: pyrrolidine dithiocarbamic acid (MeSH C020972)
